Text mining of the figure suggests these Homo sapiens genes: VCAM1, JAK2, ICAM1

Caption: Non-enzymatic glycation of Lp(a) and proinflammatory signaling. Lp(a) undergoes non-enzymatic glycation (Maillard reaction) with sequential formation of Schiff bases → Amadori products → AGEs. Glycated Lp(a) becomes more electronegative and loses affinity for LDLR. AGE–RAGE engagement activates inflammatory pathways—NADPH oxidase/ROS, JAK2/STAT, PI3K/AKT, MAPK/ERK, and NF-κB— driving transcriptional activation of cytokines (IL-6, TNF-α), chemokines (MCP-1), growth factors (TGF-β), and adhesion molecules (VCAM-1, ICAM-1), thereby promoting microvascular and macrovascular complications. Solid arrows indicate the chronological biochemical steps. Abbreviations: Lp(a), lipoprotein(a); glLp(a), glycated Lp(a); apoB, apolipoprotein B; LDLR, low-density lipoprotein receptor; AGEs, advanced glycation end products; RAGE, receptor for AGEs; ROS, reactive oxygen species; NADPH oxidase, nicotinamide adenine dinucleotide phosphate oxidase; JAK2, Janus kinase 2; STAT, signal transducers and activators of transcription; PI3K, phosphoinositide 3-kinase; AKT, protein kinase B; MAPK, mitogen-activated protein kinase; ERK, extracellular signal-regulated kinase; NF-κB, nuclear factor kappa B; IL-6, interleukin-6; MCP-1, monocyte chemoattractant protein-1; TNF-α, tumor necrosis factor-alpha; TGF-β, transforming growth factor-beta; VCAM-1, vascular cell adhesion molecule-1; ICAM-1, intercellular adhesion molecule-1. Created with https://BioRender.com/tqjwvgv (accessed on 31 October 2025)
Paper: Diabetes Mellitus and Lipoprotein(a): A Determinant Interaction in Micro- and Macrovascular Damage. Alberto Polo-Barranco, et al. Int J Mol Sci. 2025 Dec;26(23). PMC12692428, F4
Pathway figure: Non-enzymatic glycation of Lp(a) and proinflammatory signaling
